Relations of Homo sapiens HELZ in Comparative Toxicogenomics Database, through Pathway Commons
This database curates links between chemicals and genes. Its gene-to-gene pairs are inferred by rule, often only because both genes are linked to the same chemical, so the cited papers may not show a direct effect.

HELZ has its state changed by AQP7 [PMID 11972053, 32406909]; AQP9 [PMID 11972053, 19341753, 32406909]; AS3MT [PMID 28537708, 32406909]; CTSL [PMID 23968587, 32406909]; GSTO1 [PMID 16930657, 32406909]; PNP [PMID 12928150, 19248796, 32406909]; SLCO1B1 [PMID 16479312, 32406909].
HELZ is affected by 2,3,7,8-tetrachlorodibenzodioxine [PMID 19770486, 20106945, 21215274, 21570461, 22574217, 33387578]; Aflatoxin B2 alpha [PMID 30157460]; Arsenic [PMID 25304211]; FR900359 [PMID 37730182]; acrolein [PMID 32699268]; aflatoxin B1 [PMID 22100608, 30157460]; alpha-pinene [PMID 32699268]; arsenite(3-) [PMID 32406909]; benzo[a]pyrene [PMID 27901495]; benzo[e]pyrene [PMID 30157460]; bisphenol A [PMID 31601247]; caffeine [PMID 35688186]; cisplatin [PMID 27594783]; cobalt dichloride [PMID 19376846]; coumarin [PMID 35688186]; cyclosporin A [PMID 25562108]; diazinon [PMID 22964155]; dicrotophos [PMID 28302478]; ethyl methanesulfonate [PMID 23649840]; fulvestrant [PMID 31601247]; methapyrilene [PMID 30157460]; methyl methanesulfonate [PMID 23649840]; ozone [PMID 32699268]; paracetamol [PMID 21420995, 29067470, 33387578]; quercetin [PMID 21632981].
HELZ is affected by ribonucleotide; sodium arsenite [PMID 30528433]; valproic acid [PMID 29154799]; volatile organic compound [PMID 32699268].
HELZ is in a complex with G3BP1.